LTBP1
Organism: Homo sapiens
Protein name: Latent-transforming growth factor beta-binding protein 1

Receptors in cell-cell communication lists:
1. ITGB5 (Integrin beta-5): listed by CellTalkDB, Cellinker (via LIANA), ConnectomeDB2025, EMBRACE (via LIANA), LIANA consensus, LRdb, NicheNet v2, OmniPath ligrecextra, Ramilowski 2015, connectomeDB2020, iTALK; secreted ligand; literature supported; PMID 12358597, 16713569
2. TGFB1 (Transforming growth factor beta-1 proprotein): listed by OmniPath ligrecextra; stimulation; PMID 8432736, 21677751, 10930463, 12429738
3. TGFB2 (Transforming growth factor beta-2 proprotein): listed by OmniPath ligrecextra; inhibition
4. TGFB3 (Transforming growth factor beta-3 proprotein): listed by OmniPath ligrecextra; inhibition